MNXR132912: kynureninase

Reaction: L-alanine + H(+) + benzoate = Betamipron + H2O
Mass and charge balanced.
Compounds:
- L-alanine (MNXM1105732; chebi:57972), C3H7NO2, charge 0, SMILES C[C@H]([NH3+])C(=O)[O-]
- H(+) (MNXM1; mnx:PROTON), H, charge 1, SMILES [H+]
- benzoate (MNXM217; chebi:16150), C7H5O2, charge -1, SMILES O=C([O-])C1=CC=CC=C1
- Betamipron (MNXM44203; chebi:31278), C10H11NO3, charge 0, SMILES O=C(O)CCNC(=O)C1=CC=CC=C1
- H2O (WATER; mnx:WATER), H2O, charge 0, SMILES [H]O[H]
EC numbers: 3.7.1.3 (kynureninase)

The same reaction in each source database:
- SABIO-RK 6733: H2O + beta-Benzoyl-L-alanine = L-Alanine + Benzoate
